Pathway figure: Proposed PHS metabolic pathway in yeast and reaction model of Mpo1-catalyzed FA Alpha-oxidation
Paper: Yeast Mpo1 Is a Novel Dioxygenase That Catalyzes the α-Oxidation of a 2-Hydroxy Fatty Acid in an Fe2+-Dependent Manner. Naoya Seki, et al. Mol Cell Biol. 2019 Mar 1;39(5):e00428-18. PMC6379581, F8
Text mining of the figure suggests these Homo sapiens genes: GLI3, DPP6

Caption: Proposed PHS metabolic pathway in yeast and reaction model of Mpo1-catalyzed FA α-oxidation. (A) The entire PHS metabolic pathway in yeast revealed by this study is illustrated. (B) Our proposed reaction model of Mpo1-catalyzed FA α-oxidation is illustrated. Step 1, formation of iron(IV) peroxide complex; step 2, attack of oxygen on the carbonyl carbon of the C-1 carboxylic acid of the substrate 2-OH C16:0-COOH; step 3, formation of H2O; step 4, formation of CO2; step 5, nucleophilic attack of the double bond between Fe(IV) and oxygen on the C-1 carbonyl carbon; step 6, formation of the reaction product C15:0-COOH. The chemical equation for the reaction is presented in the dashed box.
